Regulated entity: CHAT
Type: protein
Organism: Homo sapiens
Identifier: P28329
Protein name: Choline O-acetyltransferase

Curated causal relations that act on it:
- CAMK2A (Calcium/calmodulin-dependent protein kinase type II subunit alpha) up-regulates CHAT by phosphorylation at Thr574 (VDNIRSAtPEALAFV).
  Evidence (PMID 12486117; Homo sapiens, neuron, brain; The effect has been demonstrated using P28329-3): We show that chat is differentially phosphorylated by protein kinase c (pkc) isoforms on four serines (ser-440, ser-346, ser-347, and ser-476) and one threonine (thr-255). This phosphorylation is hierarchical, with phosphorylation at ser-476 required for phosphorylation at other serines. Phosphorylation at some, but not all, sites regulates basal catalysis and activation.
- CAMK2G (Calcium/calmodulin-dependent protein kinase type II subunit gamma) up-regulates the activity of CHAT by phosphorylation at Thr574 (VDNIRSAtPEALAFV).
  Evidence (PMID 12486117; neuroblastoma cell line): Using mass spectrometry, we identified threonine 456 as a new phosphorylation site in choline acetyltransferase from A beta-(1-42)-treated cells and in purified recombinant ChAT phosphorylated in vitro by calcium/calmodulin-dependent protein kinase II (CaM kinase II).   This phosphorylation combination was observed in choline acetyltransferase from A beta-(1-42)-treated cells. Treatment of cells with A beta-(1-42) resulted in two phases of activation of choline acetyltransferase, the first within 30 min and associated with phosphorylation by protein kinase C and the second by 10 h and associated with phosphorylation by both CaM kinase II and protein kinase C.
- PRKCA (Protein kinase C alpha type) up-regulates CHAT by phosphorylation at Ser464 (LLKHVTQsSRKLIRA), Ser558 (VPTYESAsIRRFQEG), Ser465 (LKHVTQSsRKLIRAD), Ser594 (HKAAVPAsEKLLLLK), Thr373 (TVLVKDStNRDSLDM).
  Evidence (PMID 15381704; Homo sapiens, neuron; The effect has been demonstrated using P28329-3): We show that chat is differentially phosphorylated by protein kinase c (pkc) isoforms on four serines (ser-440, ser-346, ser-347, and ser-476) and one threonine (thr-255). This phosphorylation is hierarchical, with phosphorylation at ser-476 required for phosphorylation at other serines. Phosphorylation at some, but not all, sites regulates basal catalysis and activation.
- PRKCB (Protein kinase C beta type) up-regulates CHAT by phosphorylation at Thr373 (TVLVKDStNRDSLDM), Ser464 (LLKHVTQsSRKLIRA), Ser465 (LKHVTQSsRKLIRAD), Ser594 (HKAAVPAsEKLLLLK), Ser558 (VPTYESAsIRRFQEG).
  Evidence (PMID 12486117; Homo sapiens, neuron, brain; The effect has been demonstrated using P28329-3): We show that chat is differentially phosphorylated by protein kinase c (pkc) isoforms on four serines (ser-440, ser-346, ser-347, and ser-476) and one threonine (thr-255). This phosphorylation is hierarchical, with phosphorylation at ser-476 required for phosphorylation at other serines. Phosphorylation at some, but not all, sites regulates basal catalysis and activation.
  Evidence (PMID 15381704; Homo sapiens, neuron; The effect has been demonstrated using P28329-3): Protein kinase c isoforms differentially phosphorylate human choline acetyltransferase regulating its catalytic activity.
  Evidence (PMID 15381704; Homo sapiens; The effect has been demonstrated using P28329-3): We show that chat is differentially phosphorylated by protein kinase c (pkc) isoforms on four serines (ser-440, ser-346, ser-347, and ser-476) and one threonine (thr-255). This phosphorylation is hierarchical, with phosphorylation at ser-476 required for phosphorylation at other serines. Phosphorylation at some, but not all, sites regulates basal catalysis and activation.
- PRKCD (Protein kinase C delta type) up-regulates the quantity of CHAT by phosphorylation at Ser558 (VPTYESAsIRRFQEG), Ser594 (HKAAVPAsEKLLLLK).
  Evidence (PMID 15381704; Homo sapiens, neuroblast): Finally, basal ChAT phosphorylation in neurons is mediated predominantly by PKC at Ser-476, with PKC activation increasing phosphorylation at Ser-440 and enhancing ChAT activity.
- PRKCE (Protein kinase C epsilon type) up-regulates CHAT by phosphorylation at Ser558 (VPTYESAsIRRFQEG), Ser464 (LLKHVTQsSRKLIRA), Ser594 (HKAAVPAsEKLLLLK), Ser465 (LKHVTQSsRKLIRAD).
  Evidence (PMID 15381704; Homo sapiens; The effect has been demonstrated using P28329-3): We show that chat is differentially phosphorylated by protein kinase c (pkc) isoforms on four serines (ser-440, ser-346, ser-347, and ser-476) and one threonine (thr-255). This phosphorylation is hierarchical, with phosphorylation at ser-476 required for phosphorylation at other serines. Phosphorylation at some, but not all, sites regulates basal catalysis and activation
- PRKCG (Protein kinase C gamma type) up-regulates CHAT by phosphorylation at Thr373 (TVLVKDStNRDSLDM), Ser464 (LLKHVTQsSRKLIRA), Ser465 (LKHVTQSsRKLIRAD), Ser594 (HKAAVPAsEKLLLLK), Ser558 (VPTYESAsIRRFQEG).
  Evidence (PMID 15381704; Homo sapiens, neuron; The effect has been demonstrated using P28329-3): We show that chat is differentially phosphorylated by protein kinase c (pkc) isoforms on four serines (ser-440, ser-346, ser-347, and ser-476) and one threonine (thr-255). This phosphorylation is hierarchical, with phosphorylation at ser-476 required for phosphorylation at other serines. Phosphorylation at some, but not all, sites regulates basal catalysis and activation.
- PRKCZ (Protein kinase C zeta type) up-regulates CHAT by phosphorylation at Ser594 (HKAAVPAsEKLLLLK), Ser558 (VPTYESAsIRRFQEG).
  Evidence (PMID 15381704; Homo sapiens; The effect has been demonstrated using P28329-3): Finally, basal chat phosphorylation in neurons is mediated predominantly by pkc at ser-476, with pkc activation increasing phosphorylation at ser-440 and enhancing chat activity.